GPBAR1 (Homo sapiens): relations recorded in PhosphoSitePlus

GPBAR1 has its phosphorylation controlled by GRK2 [PMID 35858343]; GRK5 [PMID 35858343].